A compound

Properties:
Formula: C5H9O7P
Exact mass: 212.0086
Mol weight: 212.09

Reactions:
this compound <=> 3-Hydroxy-5-phosphooxypentane-2,4-dione (R10939, EC 5.3.1.32)
ATP + (S)-4,5-Dihydroxypentane-2,3-dione <=> ADP + this compound (R11183, EC 2.7.1.189)

Pathways:
Quorum sensing (map02024)

This compound is (4S)-4-Hydroxy-5-phosphooxypentane-2,3-dione.
KEGG compound C20959
Also called: (4S)-4-Hydroxy-5-phosphonooxypentane-2,3-dione; Phospho-DPD; P-DPD; (2S)-2-Hydroxy-3,4-dioxopentyl phosphate; Phospho-AI-2

Cross-references:
PubChem: 254741420
